Relations of Homo sapiens ITGA1 in Comparative Toxicogenomics Database, through Pathway Commons
Gene-to-gene relations here were derived automatically, often by joining two papers through a shared chemical. They need not mean that one gene acts on the other.

ITGA1 has its expression controlled by PGR [PMID 11507064]; TGFB1; TNF.
ITGA1 is affected by 17beta-estradiol [PMID 11507064]; 2,2',4,4'-Tetrabromodiphenyl ether [PMID 37385330]; 2,3,7,8-tetrachlorodibenzodioxine [PMID 19490992, 26238291, 27913140]; 3-Nitrobenzanthrone [PMID 34036453]; 5-aza-2'-deoxycytidine [PMID 17669516]; Copper [PMID 30911355]; Resveratrol [PMID 11507064]; S-(1,2-dichlorovinyl)-L-cysteine [PMID 35811015]; Zinc deficiency [PMID 16979875]; aflatoxin B1 [PMID 27153756]; all-trans-retinoic acid [PMID 16012519, 23724009]; aluminium oxide [PMID 19464052]; aristolochic acid A [PMID 33212167]; benzo[a]pyrene [PMID 22316170, 22610609, 26238291]; berberine [PMID 26478571]; bisphenol A [PMID 31601247]; cadmium dichloride [PMID 26472689]; cannabidiol [PMID 31250491]; cannabinoid [PMID 31250491]; chelator [PMID 30911355]; cisplatin [PMID 27392435, 30871063]; cobalt dichloride [PMID 19320972]; disodium selenite [PMID 18175754]; diuron [PMID 35967413]; doxorubicin [PMID 29803840, 30031762, 37062353].
ITGA1 is affected by entinostat [PMID 26272509]; fulvestrant [PMID 31601247]; geldanamycin [PMID 26705709]; ivermectin [PMID 32959892]; leflunomide [PMID 28988120]; medroxyprogesterone acetate [PMID 20843944]; methotrexate [PMID 17400583]; perfluorobutanesulfonic acid [PMID 33677611]; perfluorodecanoic acid [PMID 33677611]; perfluorododecanoic acid [PMID 33677611]; perfluoroheptanoic acid [PMID 33677611]; perfluorooctanesulfonamide [PMID 33677611]; perfluorooctanoic acid [PMID 26879310]; phenobarbital [PMID 35881160]; phenylmercury acetate [PMID 26272509]; progesterone [PMID 11507064]; ribonucleotide; sodium arsenite [PMID 29301061, 29361514]; sunitinib [PMID 31533062]; trichostatin A [PMID 26705709, 28542535]; triclosan [PMID 30510588]; valproic acid [PMID 23179753, 26272509, 28001369]; zoledronic acid [PMID 24714768].